CLK1, CDC-like kinase 1 (Macaca mulatta)

Lipid-related gene in the LIPID MAPS Proteome Database (LMP013923). Gene ID 700320. UniProt F7H430.

Alternate names: dual specificity protein kinase CLK1;
Map Location: chromosome:12
KEGG pathways: Legionellosis
GO function: ATP binding (IEA); protein serine/threonine kinase activity (IEA); protein tyrosine kinase activity (IEA)
GO process: peptidyl-serine phosphorylation (IEA); peptidyl-threonine phosphorylation (IEA); protein autophosphorylation (IEA); regulation of RNA splicing (IEA)
GO component: nucleus (IEA)
Domains: Protein kinase domain; Protein kinase, ATP binding site; Protein kinase-like domain; Serine/threonine-protein kinase, active site; Serine/threonine/dual specificity protein kinase, catalytic domain